Organism: Homo sapiens

Steps, following the curated links (steps without a link are placed after those that make their inputs):

Reaction 1: SRPK1 phosphorylates PRM1 in PRM1:dsDNA
In the male pronucleus of the zygote, Serine-arginine-rich protein-specific kinase 1 (SRPK1) phosphorylates protamine 1 (PRM1) on serine-9. This reaction is inferred from mouse homologs in which Srpk1 phosphorylates Prm1 on both serine-9 and serine-43. Human PRM1, however, does not have a serine residue that corresponds to serine-43 of mouse Prm1.
PRM1:dsDNA + ATP => ADP + p-S9-PRM1:dsDNA
Compartment: nucleoplasm
Catalysed by: SRPK1:Mg2+, protein serine kinase activity (active unit: SRPK1) (EC 2.7.11.1)
Where:
  PRM1:dsDNA = complex of PRM1, Double Strand DNA
  p-S9-PRM1:dsDNA = complex of p-S9-PRM1, Double Strand DNA
  p-S9-PRM1: with O-phospho-L-serine at 9
  SRPK1:Mg2+ = complex of SRPK1, Mg2+
Followed by: step 2

Reaction 2: NPM2 and HIRA bind p-S9-PRM1:dsDNA
NPM2 and HIRA bind phosphorylated PRM1 (inferred from mouse homologs). NPM2 and HIRA may also bind phosphorylated PRM2, however this was not assayed and is not annotated here.
HIRA + p-S9-PRM1:dsDNA + NPM2 => HIRA:NPM2:p-S9-PRM1:dsDNA
Compartment: nucleoplasm
Where:
  HIRA:NPM2:p-S9-PRM1:dsDNA = complex of HIRA, p-S9-PRM1:dsDNA, NPM2
Followed by: step 3

Reaction 3: NPM2 dissociates p-S9-PRM1 from HIRA:NPM2:p-S9-PRM1:dsDNA
NPM2 dissociates phosphorylated PRM1 from DNA (inferred from mouse homologs). Deletion of Npm2 from mouse oocytes does not prevent protamine removal (Burns et al. 2003), indicating that other factors such as Npm1 and Npm3 may act redundantly with Npm2 (Okuwaki et al. 2012).
HIRA:NPM2:p-S9-PRM1:dsDNA => HIRA:NPM2:dsDNA + p-S9-PRM1
Compartment: nucleoplasm
Catalysed by: HIRA:NPM2:p-S9-PRM1:dsDNA, ATP-dependent protein-DNA complex displacement activity (active unit: NPM2)
Where:
  HIRA:NPM2:dsDNA = complex of HIRA, NPM2, Double Strand DNA
Evidence (PubMed): 12714744, 22362753
Followed by: step 5

Reaction 4: METTL23 dimethylates histone H3.3 arginine-17 (arginine-18 in the preprotein)
METTL23 catalyzes the asymmetric dimethylation of arginine-17 of histone H3.3 (arginine-18 of the preprotein) (inferred from mouse homologs). Dimethylation of histone H3.3 is required for assembly of H3.3 into chromatin in the male pronucleus of the zygote (inferred from mouse homologs).
H3F3A (H3-3A) + 2 SAM => H3R17me2a (H3-3A) + 2 SAH + 2 H+
Compartment: nucleoplasm
Catalysed by: METTL23, histone methyltransferase activity (EC 2.1.1.354)
Where:
  SAM = S-adenosyl-L-methionine zwitterion
  H3R17me2a (H3-3A): with asymmetric dimethyl-L-arginine at 18
  SAH = S-adenosyl-L-homocysteine zwitterion
Followed by: step 5

Reaction 5: HIRA and NPM2 assemble H3.3-containing nucleosomes on paternal DNA
HIRA, NPM2, and possibly NPM1 and NPM3 assemble individual histones into nucleosomes for chromatin in the male pronucleus of the zygote (inferred from mouse nuclei). Chromatin in both pronuclei of the zygote contains histone H3.3, histone H2AX (H2A.X), and histone H1-8 (H1FOO). Histone H3.3 is chaperoned to the nucleosome by HIRA and is found in active chromatin. Oocyte-specific histone H1-8 begins assembling onto zygotic chromatin within 5 minutes of fertilization (inferred from mouse zygotes). Nucleoplasmin (NP) from Xenopus, a homolog of human NPM proteins, is able to bind histones and assemble nucleosomes in vitro (Franco et al. 2019).
2 HIST1H4 (H4C1) + HIRA:NPM2:dsDNA + 2 Histone H2B + 2 H2AFX (H2AX) + 2 H3R17me2a (H3-3A) + H1-8 => HIRA + Chromatin with H3.3,H2AX:H1-8 + NPM2
Compartment: nucleoplasm
Catalysed by: HIRA:NPM2:dsDNA, histone chaperone activity (active unit: HIRA, NPM2)
Where:
  Histone H2B = any of HIST1H2BK, HIST3H2BB, HIST1H2BA (H2BC1), HIST1H2BC (H2BC4), HIST1H2BD (H2BC5), HIST1H2BL, HIST1H2BN, HIST1H2BM, HIST1H2BB (H2BC3), HIST1H2BH (H2BC9), HIST1H2BO, HIST2H2BE, HIST1H2BJ, H2BFS (H2BC12L)
  Chromatin with H3.3,H2AX:H1-8 = complex of Chromatin with H3.3,H2AX, H1-8
  Chromatin with H3.3,H2AX = complex of Nucleosome (H3F3A), Double Strand DNA
  Nucleosome (H3F3A) = complex of 2 HIST1H4 (H4C1), 2 H3F3A (H3-3A), 2 Histone H2B, 2 H2AFX (H2AX)
Evidence (PubMed): 31263230

Reaction 6: SRPK1 phosphorylates PRM2 in PRM2:dsDNA
In the male pronucleus of the zygote, Serine-arginine-rich protein kinase 1 (SRPK1) phosphorylates PRM2 on serine-8 and serine-10. This reaction is inferred from the mouse homologs in which Srpk1 phosphorylates Prm2 on serine-8, serine-10, serine-56, and serine-69. Human PRM2, however, does not have serine residues corresponding to serine-56 and serine-69 of mouse Prm2.
2 ATP + PRM2:dsDNA => 2 ADP + p-S8,S10-PRM2:dsDNA
Compartment: nucleoplasm
Catalysed by: SRPK1:Mg2+, protein serine kinase activity (active unit: SRPK1) (EC 2.7.11.1)
Where:
  PRM2:dsDNA = complex of PRM2, Double Strand DNA
  p-S8,S10-PRM2:dsDNA = complex of p-S8,S10-PRM2, Double Strand DNA
  p-S8,S10-PRM2: with O-phospho-L-serine at 8, O-phospho-L-serine at 10

Members (24): H1-8, H2AX, H2BC1, H2BC11, H2BC12, H2BC12L, H2BC13, H2BC14, H2BC15, H2BC17, H2BC21, H2BC26, H2BC3, H2BC4, H2BC5, H2BC9, H3-3A, H4C1, HIRA, METTL23, NPM2, PRM1, PRM2, SRPK1

Name of the pathway: Replacement of protamines by nucleosomes in the male pronucleus
Reactome R-HSA-9821993; GO: epigenetic programming in the zygotic pronuclei (GO:0044725)

Parent pathway: Maternal to zygotic transition (MZT)

In human sperm, about 85 to 90% of the genome is associated with protamines rather than histones (reviewed in Torres-Flores and Hernández-Hernández 2020, Ribas-Maynou et al. 2022). Protamines provide a much higher packing density of DNA in the nucleus but there are few reports of epigenetic marks on protamines (Brunner et al. 2014). After fertilization, protamines in the male pronucleus are replaced with histones provided by the oocyte cytoplasm (reviewed in Yang et al. 2015, Okada and Yamaguchi 2017). The result is a decondensation of sperm chromatin that produces a chromatin state that is permissive for transcription.
Dissociation of protamines from DNA appears to be controlled by phosphorylation of the protamines PRM1 and PRM2 (inferred from mouse homologs in Gou et al. 2020). The kinase SRPK1 phosphorylates both PRM1 and PRM2, which recruit the histone chaperones Nucleoplasmin 2 (NPM2) and HIRA (inferred from mouse homologs in Gou et al. 2020). NPM2 then dissociates the phosphorylated PRM1 from DNA. By inference NPM1 and NPM3, which are also present in the zygote, may also dissociate PRM1 and PRM2 from DNA (Okuwaki et al. 2012).
Nucleosomes in the zygote are characterized by H3.3 and H2AX (H2A.X) (reviewed in Martire and Banaszynski 2020). HIRA chaperones histone H3.3 and acts together with NPM proteins to assemble nucleosomes from individual histone proteins. Asymmetric dimethylation of H3.3 arginine-17 catalyzed by METTL23 is required for assembly of H3.3 into chromatin in the male pronucleus (inferred from mouse homologs in Hatanaka et al. 2017) . The oocyte-specific histone H1, H1FOO (H1.8, H1-8), is also deposited on the newly formed chromatin at this time and persists until the 8-cell stage (McGraw et al. 2006). In mouse embryos, H1foo is not required for development (Sánchez-Sáez et al. 2022).
Evidence (PubMed): 36429134, 32665685, 24443974, 28050628, 32765595, 36348112, 28930672, 25328107, 32169215, 22362753, 16470586